Xanthine
Oryzias latipes, Comparative Toxicogenomics Database, MeSH D019820

Effects on cell and tissue processes:
- [bisphenol A affects xanthine metabolic process] which results in increased abundance of Xanthine, in Ovary (PMID 37581432)
